Organism: Rhodopseudomonas palustris (strain TIE-1)

Sub-pathway: 3-deoxy-D-manno-octulosonate from D-ribulose 5-phosphate
Step 2 of 3: 2-dehydro-3-deoxyphosphooctonate aldolase, gene kdsA (Rpal_3223), UniProt B3Q6L6, EC 2.5.1.55
  D-arabinose 5-phosphate + phosphoenolpyruvate + H2O = 3-deoxy-alpha-D-manno-2-octulosonate-8-phosphate + phosphate [RHEA:14053]
  Location: Cytoplasm
  Evidence for the pathway: by sequence model

Pathway: 3-deoxy-D-manno-octulosonate biosynthesis (carbohydrate biosynthesis) in Rhodopseudomonas palustris (strain TIE-1).
